Signed pathway graph from NCI-PID. Organism: Homo sapiens.

- response to hypoxia activates or gives rise to (+) MAPT; CCND1
- MAP2K3 activates or gives rise to (+) MAPK13
- MAPK13 activates or gives rise to (+) STMN1; MAPT; EEF2K
- PKN activates or gives rise to (+) ZAK
- hyperosmotic response activates or gives rise to (+) ZAK
- ZAK activates or gives rise to (+) MAP2K6
- MAP2K6 activates or gives rise to (+) MAPK12
- MAPK12 activates or gives rise to (+) MAPT; CCND1
- MAPK12 promotes (+) G2/M transition checkpoint (process)
- p38 gamma/SNTA1 is a complex of SNTA1, MAPK12

Genes (11): CCND1, EEF2K, MAP2K3, MAP2K6, MAP3K20, MAPK12, MAPK13, MAPT, PKN1, SNTA1, STMN1

Pathway: Signaling mediated by p38-gamma and p38-delta